EFM2 (SGD:S000000475)
GO-CAM causal activity model. Organism: Saccharomyces cerevisiae S288C.

Annotated activities:
- EFM2 has S-adenosylmethionine-dependent methyltransferase activity [direct assay: PMID 21858014]
- EFM2 acts in positive regulation of translational termination [mutant phenotype: PMID 25231983]
- EFM2 has protein-lysine N-methyltransferase activity; input EFT1 [direct assay: PMID 25086354]
- EFM2 has protein-lysine N-methyltransferase activity [mutant phenotype: PMID 22522802]
Other statements:
- EFM2 (located in cytoplasm) [high throughput direct assay: PMID 14562095]